# CORO1C (coronin 1C)

Organism: Homo sapiens
Source: PhosphoSitePlus regulatory sites

Modified sites with a known effect (1):
- S463 phosphorylation: CNQDERIsKLEQQMA | process: cell growth, inhibited; cell adhesion, induced; cytoskeletal reorganization; cell motility, inhibited | note: decreased matrix degradation and invasion, increased invadopodia-like extensions in vitro | PMID 22355754; 23410663

Protein type: Actin-binding; Motility/polarity/chemotaxis
UniProt: Q9ULV4
